Organism: Wigglesworthia glossinidia brevipalpis

Sub-pathway: CoA from (R)-pantothenate
Step 4 of 5: Phosphopantetheine adenylyltransferase, gene coaD (WIGBR2890), UniProt Q8D2R5, EC 2.7.7.3
  (R)-4'-phosphopantetheine + ATP + H(+) = 3'-dephospho-CoA + diphosphate [RHEA:19801]
  Cofactors: Mg(2+)
  Location: Cytoplasm
  Evidence for the pathway: by sequence model
Step 5 of 5: Dephospho-CoA kinase, gene coaE (WIGBR1930), UniProt Q8D308, EC 2.7.1.24
  3'-dephospho-CoA + ATP = ADP + CoA + H(+) [RHEA:18245]
  Location: Cytoplasm
  Function: Catalyzes the phosphorylation of the 3'-hydroxyl group of dephosphocoenzyme A to form coenzyme A.
  Evidence for the pathway: by sequence model

Pathway: coenzyme A biosynthesis (cofactor biosynthesis) in Wigglesworthia glossinidia brevipalpis.
